thymine-DNA glycosylase
KEGG ortholog K20813
Symbol: TDG
EC: 3.2.2.29

Pathways
* Base excision repair (map03410)

Functional classification
* KEGG Orthology (KO) > Brite Hierarchies > Protein families: genetic information processing > DNA repair and recombination proteins
* Enzymes > 3. Hydrolases > 3.2  Glycosylases > 3.2.2  Hydrolysing N-glycosyl compounds > 3.2.2.29  thymine-DNA glycosylase
* DNA repair and recombination proteins > Eukaryotic type > SSBR (single strand breaks repair) > BER (base exicision repair) > DNA glycosylases

Genes in model organisms
* Homo sapiens (human): TDG
* Mus musculus (house mouse): Tdg, Tdg-ps
* Drosophila melanogaster (fruit fly): Tdg
* Rattus norvegicus (rat): Tdg
* Danio rerio (zebrafish): tdg.1, tdg.2
* Schizosaccharomyces pombe (fission yeast): thp1

Cross-references
* COG: COG3663

References
* Neddermann P and Jiricny J. The purification of a mismatch-specific thymine-DNA glycosylase from HeLa cells. J Biol Chem 268:21218-24 (1993) PMID:8407958
* Hardeland U et al. The versatile thymine DNA-glycosylase: a comparative characterization of the human, Drosophila and fission yeast orthologs. Nucleic Acids Res 31:2261-71 (2003) doi:10.1093/nar/gkg344
